NXPH2
Organism: Homo sapiens
Identifier: O95156
Protein name: Neurexophilin-2

Regulation collected from pathway and interaction resources:
AR (Androgen receptor) regulates transcription of NXPH2 [HTRIdb; PMID 20610535]
E2F4 (Transcription factor E2F4) regulates transcription of NXPH2 [HTRIdb; PMID 17531812]

Intercellular roles and location: ecm, intracellular, ligand, secreted